selinene biosynthesis

Source: MetaCyc pathway diagram

Processes:
1. (2E,6E)-farnesyl diphosphate => α-selinene + diphosphate
   catalysed by: δ-selinene synthase; selinene synthase
2. (2E,6E)-farnesyl diphosphate => diphosphate + β-selinene
   catalysed by: β-selinene cyclase; selinene synthase

Identifier: PWY-6294
